Pathway figure: Synovial membrane and bone interactions in rheumatoid arthritis
Paper: Rheumatoid Arthritis in the View of Osteoimmunology. Mélanie Auréal, et al. Biomolecules. 2021 Jan;11(1):48. PMC7823493, F2
Possible Homo sapiens genes, matched automatically to the figure's text: IFNG, TNF, LPA

Caption: Synovial membrane and bone interactions in rheumatoid arthritis. The inflamed synovium produces inflammatory mediators that enhance osteoclastogenesis, mostly by the upregulation of the receptor activator of NF-κB ligand (RANKL), leading to articular bone erosions development. In addition, osteoclasts as well as their precursors can be directly activated by anti-citrullinated protein antibodies (ACPAs) present long before during the pre-clinical phase of the disease. Osteoblast differentiation, on the other hand, is inhibited by antagonists of the Wnt signaling pathway, including Dickkopf (DKK-1) and sclerostin, preventing erosion repair. ACPA: Anti-citrullinated peptide antibodies; ATX: Autotaxin; DKK-1: Dickkopf related protein 1; IFN: Interferon; IL: Interleukine; LPA: Lysophosphatidic acid; LPC: Lysophosphatidylcholine; M-CSF: Macrophage colony-stimulating factor; OPG: Osteoprotegerin; RANK: Receptor activator of nuclear factor kappa B; RANKL: RANK ligand; TNF: Tumor necrosis factor; Th: T-cell; dashed triangle arrowheads: Secretion; simple triangle arrowheads: Chemical reaction; round arrowheads: Activation; flat arrowheads: Inhibition.
